MNXR176922: 3-hydroxyindolin-2-one monooxygenase (HBOA-forming)

Reaction: 3-hydroxyindolin-2-one (MNXM1367396) + NAD(P)H (MNXM162231) + O2 (MNXM735438) = NAD(P) (MNXM137) + 2-hydroxy-2H-1,4-benzoxazin-3(4H)-one (MNXM1426) + H2O (WATER)
Not balanced or not checked.
Compounds:
- 3-hydroxyindolin-2-one (MNXM1367396; chebi:28536), C8H7NO2, charge 0, SMILES O=C1NC2=C(C=CC=C2)C1O
- NAD(P)H (MNXM162231; metacycM:NADH-P-OR-NOP), C21H26N7O14P2*, charge -2, SMILES [*]O[C@@H]1[C@H](O)[C@@H](COP(=O)([O-])OP(=O)([O-])OC[C@H]2O[C@@H](N3C=CCC(C(N)=O)=C3)[C@H](O)[C@@H]2O)O[C@H]1N1C=NC2=C1N=CN=C2N
- O2 (MNXM735438; chebi:15379), O2, charge 0, SMILES O=O
- NAD(P) (MNXM137; metacycM:NAD-P-OR-NOP), C21H25N7O14P2*, charge -1, SMILES [*]O[C@@H]1[C@H](O)[C@@H](COP(=O)([O-])OP(=O)([O-])OC[C@H]2O[C@@H]([N+]3=CC=CC(C(N)=O)=C3)[C@H](O)[C@@H]2O)O[C@H]1N1C=NC2=C(N)N=CN=C21
- 2-hydroxy-2H-1,4-benzoxazin-3(4H)-one (MNXM1426; chebi:63559), C8H7NO3, charge 0, SMILES O=C1NC2=C(C=CC=C2)OC1O
- H2O (WATER; mnx:WATER), H2O, charge 0, SMILES [H]O[H]
EC numbers: 1.14.13.139 (Transferred entry: 1.14.14.109)

The same reaction in each source database:
- ModelSEED rxn24190 (3-hydroxyindolin-2-one monooxygenase (HBOA-forming); RXN-6683.c): O2 + H+ + Dioxindole + NADH-P-OR-NOP = H2O + HBOA + NAD-P-OR-NOP
